CAC3, acetyl-coenzyme A carboxylase carboxyl transferase subunit alpha (Arabidopsis thaliana)

Lipid-related gene in the LIPID MAPS Proteome Database (LMP009755). Gene ID 818382. UniProt Q9LD43.

Synonyms: acetyl Co-enzyme a carboxylase carboxyltransferase alpha subunit; CAC3; CARBOXYLTRANSFERASE ALPHA SUBUNIT; T8P21.5; T8P21_5
EC Number: 6.4.1.2
Summary: encodes the carboxyltransferase alpha subunit of acetyl-CoA carboxylase, involved in de novo fatty acid biosynthesis
Catalytic Activity: ATP + acetyl-CoA + HCO(3)(-) = ADP + phosphate + malonyl-CoA.
Function: Component of the acetyl coenzyme A carboxylase (ACC) complex. First, biotin carboxylase catalyzes the carboxylation of biotin on its carrier protein (BCCP) and then the CO(2) group is transferred by the carboxyltransferase to acetyl-CoA to form malonyl-CoA (By similarity). {ECO:0000250}.
Pathway: Lipid metabolism; malonyl-CoA biosynthesis; malonyl-CoA from acetyl-CoA: step 1/1.
Similarity: Belongs to the AccA family. {ECO:0000305}.
Subcellular Location: Plastid, chloroplast inner membrane {ECO:0000269 PubMed:10759501, ECO:0000269 PubMed:12766230, ECO:0000269 PubMed:12938931, ECO:0000269 PubMed:15028209, ECO:0000269 PubMed:16207701, ECO:0000269 PubMed:18431481}; Peripheral membrane protein {ECO:0000269 PubMed:10759501, ECO:0000269 PubMed:12766230, ECO:0000269 PubMed:12938931, ECO:0000269 PubMed:15028209, ECO:0000269 PubMed:16207701, ECO:0000269 PubMed:18431481}; Stromal side {ECO:0000269 PubMed:10759501, ECO:0000269 PubMed:12766230, ECO:0000269 PubMed:12938931, ECO:0000269 PubMed:15028209, ECO:0000269 PubMed:16207701, ECO:0000269 PubMed:18431481}.
Subunit: Acetyl-CoA carboxylase is a heterohexamer composed of biotin carboxyl carrier protein, biotin carboxylase and two subunits each of ACCase subunit alpha and ACCase plastid-coded subunit beta (accD). {ECO:0000269 PubMed:10759501}.
Tissue Specificity: Accumulates in fatty acids synthesizing tissues such as embryos, expanding leaves, flower buds, flowers, and developing siliques. {ECO:0000269 PubMed:10759501}.
KEGG pathways: Carbon metabolism; Fatty acid biosynthesis; Pyruvate metabolism
GO function: acetyl-CoA carboxylase activity (IEA); ATP binding (IEA)
GO process: fatty acid biosynthetic process (IEA); malonyl-CoA biosynthetic process (IEA)
GO component: acetyl-CoA carboxylase complex (IEA); chloroplast (IDA); chloroplast envelope (IDA); chloroplast stroma (IDA); membrane (IDA); plastid (IDA); plastid inner membrane (IEA)
Domains: Acetyl-CoA carboxylase, alpha subunit; Acetyl-coenzyme A carboxyltransferase, C-terminal; ClpP/crotonase-like domain